Claret2009 - Predicting phase III overall survival in colorectal cancer

This model is described in the article:

Claret L, Girard P, Hoff PM, Van Cutsem E, Zuideveld KP, Jorga K, Fagerberg J, Bruno R.
J. Clin. Oncol. 2009 Sep; 27(25): 4103-4108

Abstract:

PURPOSE: We developed a drug-disease simulation model to predict antitumor response and overall survival in phase III studies from longitudinal tumor size data in phase II trials. METHODS: We developed a longitudinal exposure-response tumor-growth inhibition (TGI) model of drug effect (and resistance) using phase II data of capecitabine (n = 34) and historical phase III data of fluorouracil (FU; n = 252) in colorectal cancer (CRC); and we developed a parametric survival model that related change in tumor size and patient characteristics to survival time using historical phase III data (n = 245). The models were validated in simulation of antitumor response and survival in an independent phase III study (n = 1,000 replicates) of capecitabine versus FU in CRC. RESULTS: The TGI model provided a good fit of longitudinal tumor size data. A lognormal distribution best described the survival time, and baseline tumor size and change in tumor size from baseline at week 7 were predictors (P < .00001). Predicted change of tumor size and survival time distributions in the phase III study for both capecitabine and FU were consistent with observed values, for example, 431 days (90% prediction interval, 362 to 514 days) versus 401 days observed for survival in the capecitabine arm. A modest survival improvement of 39 days (90% prediction interval, -21 to 110 days) versus 35 days observed was predicted for capecitabine. CONCLUSION: The modeling framework successfully predicted survival in a phase III trial on the basis of capecitabine phase II data in CRC. It is a useful tool to support end-of-phase II decisions and design of phase III studies.

To the extent possible under law, all copyright and related or neighbouring rights to this encoded model have been dedicated to the public domain worldwide. Please refer to CC0 Public Domain Dedication for more information.
Publication: Model-based prediction of phase III overall survival in colorectal cancer on the basis of phase II tumor dynamics. | Claret L, Girard P, Hoff PM, Van Cutsem E, Zuideveld KP, Jorga K, Fagerberg J, Bruno R | Journal of clinical oncology : official journal of the American Society of Clinical Oncology , 9/ 2009 , Volume 27 , Issue 25 , pages: 4103-4108 , PubMed ID: 19636014 | Pharsight Corporation, Mountain View, CA, USA. | PURPOSE: We developed a drug-disease simulation model to predict antitumor response and overall survival in phase III studies from longitudinal tumor size data in phase II trials. METHODS: We developed a longitudinal exposure-response tumor-growth inhibition (TGI) model of drug effect (and resistance) using phase II data of capecitabine (n = 34) and historical phase III data of fluorouracil (FU; n = 252) in colorectal cancer (CRC); and we developed a parametric survival model that related change in tumor size and patient characteristics to survival time using historical phase III data (n = 245). The models were validated in simulation of antitumor response and survival in an independent phase III study (n = 1,000 replicates) of capecitabine versus FU in CRC. RESULTS: The TGI model provided a good fit of longitudinal tumor size data. A lognormal distribution best described the survival time, and baseline tumor size and change in tumor size from baseline at week 7 were predictors (P < .00001). Predicted change of tumor size and survival time distributions in the phase III study for both capecitabine and FU were consistent with observed values, for example, 431 days (90% prediction interval, 362 to 514 days) versus 401 days observed for survival in the capecitabine arm. A modest survival improvement of 39 days (90% prediction interval, -21 to 110 days) versus 35 days observed was predicted for capecitabine. CONCLUSION: The modeling framework successfully predicted survival in a phase III trial on the basis of capecitabine phase II data in CRC. It is a useful tool to support end-of-phase II decisions and design of phase III studies.

Format: SBML (L3V1)

Annotations: hasProperty (1 statement); Mathematical Modelling Ontology Ordinary differential equation model

This describes Claret2009 - Predicting phase III overall survival in colorectal cancer (BioModels MODEL1708310001).